Equation: 9H-fluoren-9-ol + NAD(+) = 9H-fluoren-9-one + NADH + H(+)
Left side:
- 9H-fluoren-9-ol [fluoren-9-ol]: CHEBI:16904; formula C13H10O, charge 0; SMILES OC1c2ccccc2-c2ccccc21
- NAD(+) [NAD(1−)]: CHEBI:57540; formula C21H26N7O14P2, charge -1; SMILES NC(=O)c1ccc[n+]([C@@H]2O[C@H](COP(=O)([O-])OP(=O)([O-])OC[C@H]3O[C@@H](n4cnc5c(N)ncnc54)[C@H](O)[C@@H]3O)[C@@H](O)[C@H]2O)c1
Right side:
- 9H-fluoren-9-one [fluoren-9-one]: CHEBI:17922; formula C13H8O, charge 0; SMILES O=C1c2ccccc2-c2ccccc21
- NADH [NADH(2−)]: CHEBI:57945; formula C21H27N7O14P2, charge -2; SMILES NC(=O)C1=CN([C@@H]2O[C@H](COP(=O)([O-])OP(=O)([O-])OC[C@H]3O[C@@H](n4cnc5c(N)ncnc54)[C@H](O)[C@@H]3O)[C@@H](O)[C@H]2O)C=CC1
- H(+) [hydron]: CHEBI:15378; formula H, charge 1; SMILES [H+]
Reaction SMILES (left to right): OC1C2=C(C=CC=C2)C2=C/C=C\C=C\21.NC(=O)C1=CC=C[N+]([C@@H]2O[C@H](COP(=O)([O-])OP(=O)([O-])OC[C@H]3O[C@@H](N4C=NC5=C4N=CN=C5N)[C@H](O)[C@@H]3O)[C@@H](O)[C@H]2O)=C1>>O=C1C2=C(C=CC=C2)C2=C1/C=C\C=C/2.NC(=O)C1=CN([C@@H]2O[C@H](COP(=O)([O-])OP(=O)([O-])OC[C@H]3O[C@@H](N4C=NC5=C4N=CN=C5N)[C@H](O)[C@@H]3O)[C@@H](O)[C@H]2O)C=CC1.[H+]
Status: approved, chemically balanced.
Specific form of: a secondary alcohol + NAD(+) = a ketone + NADH + H(+) (RHEA:10740)

Enzymes curated in Swiss-Prot (1 proteins, 1 organisms):
- Terrabacter sp. (strain DBF63): flnB (Q93UV4; experimental; PMID:15317800)

Literature: PMID:1444405, PMID:15317800, PMID:9055403

Enzyme classification: EC 1.1.1.256, fluoren-9-ol dehydrogenase
Gene Ontology function: GO:0004022 alcohol dehydrogenase (NAD+) activity
Cross-references: MetaCyc 9-FLUORENOL-DEHYDROGENASE-RXN; KEGG R05349
Rhea entry RHEA:12216.
